Pathway figure: Epigenetic Manipulation Induced Production of Immunosuppressive Chromones and Cytochalasins from the Mangrove Endophytic Fungus Phomopsis asparagi DHS-48
Paper: Epigenetic Manipulation Induced Production of Immunosuppressive Chromones and Cytochalasins from the Mangrove Endophytic Fungus Phomopsis asparagi DHS-48. Ting Feng, et al. Mar Drugs. 2022 Oct;20(10):616. PMC9605342, SF2

Caption: Proposed biosynthetic pathway for compounds 1–4.
